heptosyl-heptosyl-kdo2-lipidA (cpd15484) in ModelSEED biochemistry

formula C124H220N2O51P2, charge -6, mass 2616.0; SMILES CCCCCCCCCCCCCC(=O)O[C@H](CCCCCCCCCCC)CC(=O)O[C@@H]1[C@@H](NC(=O)C[C@@H](CCCCCCCCCCC)OC(=O)CCCCCCCCCCC)[C@H](OC[C@H]2O[C@H](OP(=O)([O-])[O-])[C@H](NC(=O)C[C@H](O)CCCCCCCCCCC)[C@@H](OC(=O)C[C@H](O)CCCCCCCCCCC)[C@@H]2O)O[C@H](CO[C@]2(C(=O)[O-])C[C@@H](O[C@]3(C(=O)[O-])C[C@@H](O)[C@@H](O)[C@@H]([C@H](O)CO)O3)[C@@H](O[C@H]3O[C@H]([C@@H](O)CO)[C@@H](O)[C@H](O[C@@H]4O[C@H]([C@H](O)CO)[C@@H](O)[C@H](O)[C@@H]4O)[C@@H]3O)[C@@H]([C@H](O)CO)O2)[C@H]1OP(=O)([O-])[O-]; InChIKey HHPCMWTVGVTYIC-VEFKZDEZSA-H

Synonyms: (heptosyl)2-(KDO)2-lipid A; (heptosyl)2-Kdo2-lipid A; (heptosyl)2-Kdo2-lipid A (E. coli); Rd1 LPS; alpha-Hep-(1->3)-alpha-Hep-(1->5)-[alpha-Kdo-(2->4)]-alpha-Kdo-(2->6)-lipid A (E. coli); heptosyl-heptosyl-Kdo2-lipidA (E. coli); heptosyl2-Kdo2-lipid A; heptosyl2-Kdo2-lipid A (E. coli)

MetaCyc CPD0-930; BiGG hhlipa

Formed in:
- ADP-L-glycero-D-manno-heptose + heptosyl-kdo2-lipidA <=> ADP + H+ + heptosyl-heptosyl-kdo2-lipidA (rxn08711, EC 2.-.-.-)
Consumed in:
- ATP + heptosyl-heptosyl-kdo2-lipidA <=> ADP + H+ + phospho-heptosyl-heptosyl-kdo2-lipidA (rxn08708)
- heptosyl-heptosyl-kdo2-lipidA + UDP-GLUCOSE <=> UDP + H+ + glucosyl-(heptosyl)2-Kdo2-lipid A (rxn26102, EC 2.4.1.58)
- UDP-glucose + heptosyl-heptosyl-kdo2-lipidA <=> UDP + H+ + glucosyl-(heptosyl)2-Kdo2-lipid A (rxn37435, EC 2.4.1.58)
- ATP + heptosyl-heptosyl-kdo2-lipidA <=> ADP + H+ + alpha-Hep-(1->3)-4-O-phospho-alpha-Hep-(1->5)-[alpha-Kdo-(2->4)]-alpha-Kdo-(2->6)-lipid A (E. coli) (rxn58147)